Pathway figure: FluMap, a comprehensive IAV pathway map
Paper: A comprehensive map of the influenza A virus replication cycle. Yukiko Matsuoka, et al. BMC Syst Biol. 2013;7:97-97. PMC3819658, Figure 1
Candidate Homo sapiens genes, from OCR of the figure and alias matching: IFNA1, IKBKB, MAPK10, MAPK14, IKBKG, EGFR, MAPK12, CHUK, MAPK1, MAPK3, MAPK13, MAPK11, MAPK9, MAPK8

Caption: FluMap, a comprehensive IAV pathway map. FluMap was created with CellDesigner version 4.3. A total of 960 factors and 456 reactions were included. The SBML and high-resolution image PDF files are available as Additional Data. When FluMap is opened in CellDesigner, all factors, reactions, and cellular compartments included in the map are listed in the SBML file, and symbols used to build the map are illustrated in the legend of Additional file . (See also Additional file ).
